A KEGG ortholog group

[Diseases]
* Early infantile epileptic encephalopathy (H00606)
* Nocturnal frontal lobe epilepsy (H00807)
* Malignant migrating partial seizures in infancy (H01815)

[Functional classification]
* KEGG Orthology (KO) > Brite Hierarchies > Protein families: signaling and cellular processes > Ion channels
* Ion channels > Voltage-gated cation channels > Potassium channel, calcium- and sodium-activated (KCa/KNa)

Name of this ortholog: potassium channel subfamily T member 1
KEGG ortholog K04946
Symbol: KCNT1, KNA1.1

[Genes in model organisms]
* Homo sapiens (human): KCNT1
* Mus musculus (house mouse): Kcnt1
* Drosophila melanogaster (fruit fly): SLO2
* Caenorhabditis elegans (nematode): slo-2
* Rattus norvegicus (rat): Kcnt1
* Danio rerio (zebrafish): kcnt1a, kcnt1b

[Cross-references]
* TC: 1.A.1.3.4 1.A.1.3.7 1.A.1.3.8

[References]
* Joiner WJ et al. Formation of intermediate-conductance calcium-activated potassium channels by interaction of Slack and Slo subunits. Nat Neurosci 1:462-9 (1998) doi:10.1038/2176
